MNXR120152: reaction in the MetaNetX namespace

Reaction: CMP (MNXM1103302) + 2,3-bis-O-geranylgeranyl-sn-glycero-1-phospho-3'-sn-glycerol 1-phosphate (MNXM148083) + H(+) (MNXM1) = CDP-2,3-bis-O-(geranylgeranyl)-sn-glycerol (MNXM2005) + sn-glycerol 1-phosphate (MNXM727062)
Mass and charge balanced.
Compounds:
- CMP (MNXM1103302; chebi:60377), C9H12N3O8P, charge -2, SMILES NC1=NC(=O)N([C@@H]2O[C@H](COP(=O)([O-])[O-])[C@@H](O)[C@H]2O)C=C1
- 2,3-bis-O-geranylgeranyl-sn-glycero-1-phospho-3'-sn-glycerol 1-phosphate (MNXM148083; metacycM:CPD-17764), C46H77O11P2, charge -3, SMILES CC(C)=CCC/C(C)=C/CC/C(C)=C/CC/C(C)=C/COC[C@@H](COP(=O)([O-])OC[C@H](O)COP(=O)([O-])[O-])OC/C=C(\C)CC/C=C(\C)CC/C=C(\C)CCC=C(C)C
- H(+) (MNXM1; mnx:PROTON), H, charge 1, SMILES [H+]
- CDP-2,3-bis-O-(geranylgeranyl)-sn-glycerol (MNXM2005; chebi:58838), C52H83N3O13P2, charge -2, SMILES CC(C)=CCC/C(C)=C/CC/C(C)=C/CC/C(C)=C/COC[C@@H](COP(=O)([O-])OP(=O)([O-])OC[C@H]1O[C@@H](N2C=CC(N)=NC2=O)[C@H](O)[C@@H]1O)OC/C=C(\C)CC/C=C(\C)CC/C=C(\C)CCC=C(C)C
- sn-glycerol 1-phosphate (MNXM727062; chebi:57685), C3H7O6P, charge -2, SMILES O=P([O-])([O-])OC[C@@H](O)CO
EC numbers: 2.7.8

The same reaction in each source database:
- MetaCyc RXN-16515: CDP-2,3-bis-O-geranylgeranyl-sn-glycerol + sn-glycerol 1-phosphate => CMP + 2,3-bis-O-geranylgeranyl-sn-glycero-1-phospho-3'-sn-glycerol 1-phosphate + H+
- ModelSEED rxn42257: DL-Glyceryl 1-phosphate + CDP-2,3-bis-O-(geranylgeranyl)-sn-glycerol = CMP + H+ + archaetidylglycerol phosphate
